HMOX1_Pathway_stable (SBML model, repository COVID-19-Causal-Reasoning/CovidPathways)

Organism: Homo sapiens


Species
- Nrf2/Maf_complex: symbol csa2; levels 0-1
- ALB/BIL_complex: symbol csa3; levels 0-1; UniProt P02768 ALB; CHEBI:16990
- BACH1/Maf_complex: symbol csa4; levels 0-1
- ALAS1:ALAS2_complex: symbol csa5; levels 0-1; fixed; UniProt P13196 ALAS1; UniProt P22557 ALAS2
- Ubiquitin Ligase Complex_complex_Cytosol: symbol csa8; levels 0-1; UniProt Q14145 KEAP1; UniProt Q15843 NEDD8; UniProt Q13618 CUL3; UniProt P62877 RBX1; UniProt Q16236 NFE2L2; InterPro IPR000608
- Ubiquitin Ligase Complex_complex_Cytosol: symbol csa10; levels 0-1; UniProt Q14145 KEAP1; UniProt Q15843 NEDD8; UniProt Q13618 CUL3; UniProt P62877 RBX1; UniProt Q16236 NFE2L2; UniProt P0CG48 UBC; InterPro IPR000608
- Ferritin_complex: symbol csa11; levels 0-1; UniProt P02794 FTH1
- SLC40A1:CP:Cu2+_complex: symbol csa12; levels 0-1; UniProt P00450 CP; UniProt Q9NP59 SLC40A1; CHEBI:29036
- CYBRD1:Heme_complex: symbol csa13; levels 0-1; fixed; UniProt Q53TN4 CYBRD1; CHEBI:30413
- ALAD:Zn2+_complex: symbol csa14; levels 0-1; fixed; UniProt P13716 ALAD; CHEBI:29105
- HMBS:DIPY_complex: symbol csa15; levels 0-1; fixed; CHEBI:36319; UniProt P08397 HMBS
- PPO:FAD_complex: symbol csa17; levels 0-1; fixed; CHEBI:16238; UniProt P50336 PPOX
- CUL3:RBX1_complex: symbol csa19; levels 0-1; fixed; UniProt Q13618 CUL3; UniProt P62877 RBX1
- BLVRA:Zn2+_complex: symbol csa21; levels 0-1; CHEBI:29805; UniProt P53004 BLVRA
- SLC40A1:HEPH:Cu2+_complex: symbol csa22; levels 0-1; fixed; UniProt Q9BQS7 HEPH; UniProt Q9NP59 SLC40A1; CHEBI:28694
- TFRC:holoTF_complex_Cytosol: symbol csa27; levels 0-1; UniProt P02787 TF; CHEBI:29034; UniProt P02786 TFRC
- TFRC:holoTF_complex_Endosome Lumen: symbol csa29; levels 0-1; UniProt P02787 TF; CHEBI:29034; UniProt P02786 TFRC
- TFRC:TF_complex_Endosome Lumen: symbol csa30; levels 0-1; UniProt P02787 TF; UniProt P02786 TFRC
- TFRC:TF_complex_Cytosol: symbol csa31; levels 0-1; UniProt P02787 TF; UniProt P02786 TFRC
- Ubiquitin Ligase Complex_complex_Cytosol: symbol csa32; levels 0-1; UniProt Q14145 KEAP1; UniProt Q15843 NEDD8; UniProt Q13618 CUL3; UniProt P62877 RBX1; UniProt Q16236 NFE2L2; UniProt P0CG48 UBC; InterPro IPR000608
- MAF: symbol sa5; levels 0-1; fixed; UniProt O75444 MAF
- NRF2_empty: symbol sa6; levels 0-1; fixed; UniProt Q16236 NFE2L2
- Panhematin_drug: symbol sa20; levels 0-1; fixed; CHEBI:50385
- Heme_simple_molecule_Cytosol: symbol sa21; levels 0-1; CHEBI:30413
- Biliverdin_simple_molecule: symbol sa22; levels 0-1; CHEBI:17033
- Heme_simple_molecule_Mitochondrial Matrix: symbol sa23; levels 0-1; CHEBI:30413
- O2_simple_molecule_Cytosol: symbol sa24; levels 0-1; fixed; CHEBI:15379
- NADPH_simple_molecule_Cytosol: symbol sa25; levels 0-1; fixed; CHEBI:16474
- H2O_simple_molecule_Cytosol: symbol sa26; levels 0-1; CHEBI:15377
- NADP+_simple_molecule_Cytosol: symbol sa27; levels 0-1; CHEBI:18009
- Fe2+_ion_Cytosol: symbol sa28; levels 0-1; CHEBI:29033
- HMOX1_Cytosol: symbol sa29; levels 0-1; UniProt P09601 HMOX1
- FLVCR1-2: symbol sa30; levels 0-1; fixed; UniProt Q9Y5Y0 FLVCR1
- CO_simple_molecule: symbol sa31; levels 0-1; CHEBI:17245
- Bilirubin_simple_molecule: symbol sa32; levels 0-1; CHEBI:16990
- NADPH_simple_molecule_Cytosol: symbol sa33; levels 0-1; fixed; CHEBI:16474
- NADP+_simple_molecule_Cytosol: symbol sa34; levels 0-1; CHEBI:18009
- BLVRB: symbol sa36; levels 0-1; UniProt P30043 BLVRB
- ABCC1: symbol sa39; levels 0-1; UniProt P02768 ALB
- NRF2_phosphorylated_Nucleus: symbol sa43; levels 0-1; UniProt Q16236 NFE2L2
- BACH1: symbol sa44; levels 0-1; UniProt O14867 BACH1; GeneID 571
- miRNA-155_rna: symbol sa48; levels 0-1; fixed; GeneID 406947
- HMOX1_rna: symbol sa50; levels 0-1; GeneID 3162
- FECH: symbol sa53; levels 0-1; UniProt P22830 FECH
- PRIN9_simple_molecule_Mitochondrial Matrix: symbol sa54; levels 0-1; CHEBI:15430
- Fe2+_ion_Mitochondrial Matrix: symbol sa55; levels 0-1; fixed; CHEBI:29033
- Pb2+_ion: symbol sa56; levels 0-1; fixed; CHEBI:27889
- H+_ion_Mitochondrial Matrix: symbol sa57; levels 0-1; CHEBI:15378
- SUCC-CoA_simple_molecule: symbol sa65; levels 0-1; fixed; CHEBI:57292
- H+_ion_Mitochondrial Matrix: symbol sa67; levels 0-1; fixed; CHEBI:15378
- Gly_simple_molecule: symbol sa68; levels 0-1; fixed; CHEBI:57305
- dALA_simple_molecule_Mitochondrial Matrix: symbol sa69; levels 0-1; CHEBI:356416
- CO2_simple_molecule_Mitochondrial Matrix: symbol sa70; levels 0-1; CHEBI:16526
- CoA-SH_simple_molecule: symbol sa71; levels 0-1; CHEBI:15346
- dALA_simple_molecule_Cytosol: symbol sa72; levels 0-1; CHEBI:356416
- KEAP1: symbol sa78; levels 0-1; fixed; UniProt Q14145 KEAP1
- PBG_simple_molecule: symbol sa101; levels 0-1; CHEBI:58126
- H2O_simple_molecule_Cytosol: symbol sa103; levels 0-1; CHEBI:15377
- H+_ion_Cytosol: symbol sa104; levels 0-1; CHEBI:15378
- HMBL_simple_molecule: symbol sa105; levels 0-1; CHEBI:57845
- H2O_simple_molecule_Cytosol: symbol sa106; levels 0-1; fixed; CHEBI:15377
- NH4+_ion: symbol sa107; levels 0-1; CHEBI:28938
- URO3_simple_molecule: symbol sa111; levels 0-1; CHEBI:15437
- UROS: symbol sa112; levels 0-1; fixed; UniProt P10746 UROS
- COPRO3_simple_molecule_Cytosol: symbol sa113; levels 0-1; CHEBI:15439
- UROD: symbol sa114; levels 0-1; fixed; UniProt P06132 UROD
- COPRO3_simple_molecule_Mitochondrion: symbol sa115; levels 0-1; CHEBI:15439
- PPGEN9_simple_molecule: symbol sa116; levels 0-1; CHEBI:15435
- PRIN9_simple_molecule_Mitochondrion: symbol sa117; levels 0-1; CHEBI:15430
- CPOX: symbol sa118; levels 0-1; fixed; UniProt P36551 CPOX
- O2_simple_molecule_Mitochondrion: symbol sa121; levels 0-1; fixed; CHEBI:15379
- CO2_simple_molecule_Mitochondrion: symbol sa122; levels 0-1; CHEBI:16526
- H2O2_simple_molecule_Mitochondrion: symbol sa123; levels 0-1; CHEBI:16240
- O2_simple_molecule_Mitochondrion: symbol sa124; levels 0-1; fixed; CHEBI:15379
- H2O2_simple_molecule_Mitochondrion: symbol sa125; levels 0-1; CHEBI:16240
- Dimethly fumarate_drug: symbol sa126; levels 0-1; fixed; CHEBI:76004
- Ferroptosis_phenotype: symbol sa127; levels 0-1; GO:0097707
- Poly-unsaturated fatty acid_simple_molecule: symbol sa128; levels 0-1; fixed; CHEBI:26208
- Lipid Peroxide_simple_molecule: symbol sa130; levels 0-1; CHEBI:61051
- Fe2+_ion_default_compartment: symbol sa135; levels 0-1; CHEBI:29033
- O2_simple_molecule_Cytosol: symbol sa136; levels 0-1; fixed; CHEBI:15379
- H+_ion_Cytosol: symbol sa137; levels 0-1; fixed; CHEBI:15378
- Fe3+_ion_default_compartment: symbol sa138; levels 0-1; CHEBI:29034
- SLC40A1_rna: symbol sa140; levels 0-1; GeneID 30061
- NCOA4: symbol sa141; levels 0-1; fixed; UniProt Q13772 NCOA4
- FTH1_rna: symbol sa144; levels 0-1; GeneID 2495
- FTL_rna: symbol sa145; levels 0-1; GeneID 2512
- FECH_rna: symbol sa147; levels 0-1; GeneID 2235
- BLVRA_rna: symbol sa150; levels 0-1; GeneID 644
- BLVRB_rna: symbol sa151; levels 0-1; GeneID 645
- Fe(3+)O(OH)_simple_molecule: symbol sa152; levels 0-1; CHEBI:78619
- O2_simple_molecule_default_compartment: symbol sa156; levels 0-1; fixed; CHEBI:15379
- H+_ion_default_compartment: symbol sa157; levels 0-1; fixed; CHEBI:15378
- H2O_simple_molecule_default_compartment: symbol sa158; levels 0-1; CHEBI:15377
- Fe2+_ion_default_compartment: symbol sa162; levels 0-1; CHEBI:29033
- SLC11A2: symbol sa164; levels 0-1; fixed; UniProt P49281 SLC11A2
- Reactive Oxygen Species_simple_molecule: symbol sa165; levels 0-1; CHEBI:26523
- Lipid alcohol_simple_molecule: symbol sa166; levels 0-1; CHEBI:24026
- GPX4: symbol sa167; levels 0-1; fixed; UniProt P36969 GPX4
- HMOX1_Cytosol: symbol sa168; levels 0-1; UniProt P09601 HMOX1
- Orf3a: symbol sa169; levels 0-1; fixed
- Orf9c: symbol sa171; levels 0-1; fixed
- CAND1: symbol sa189; levels 0-1; fixed; UniProt Q86VP6 CAND1
- PKC: symbol sa190; levels 0-1; fixed; InterPro IPR012233
- NRF2_phosphorylated_Cytosol: symbol sa3; levels 0-1; UniProt Q16236 NFE2L2
- e-_ion_default_compartment: symbol sa195; levels 0-1; fixed; CHEBI:10545
- FLVCR1-1: symbol sa196; levels 0-1; fixed; UniProt Q9Y5Y0 FLVCR1
- Heme_simple_molecule_default_compartment: symbol sa197; levels 0-1; CHEBI:30413
- ABCG2: symbol sa198; levels 0-1; fixed; UniProt Q9UNQ0 ABCG2
- ATP_simple_molecule: symbol sa203; levels 0-1; fixed; CHEBI:30616
- ADP_simple_molecule: symbol sa204; levels 0-1; CHEBI:456216
- Pi_simple_molecule: symbol sa205; levels 0-1; CHEBI:18367
- H2O_simple_molecule_Cytosol: symbol sa206; levels 0-1; fixed; CHEBI:15377
- H2O_simple_molecule_default_compartment: symbol sa211; levels 0-1; CHEBI:15377
- H+_ion_default_compartment: symbol sa212; levels 0-1; fixed; CHEBI:15378
- O2_simple_molecule_default_compartment: symbol sa213; levels 0-1; fixed; CHEBI:15379
- Transferrin: symbol sa214; levels 0-1; UniProt P02787 TF
- Fe3+_ion_Endosome Lumen: symbol sa229; levels 0-1; CHEBI:29034
- Fe2+_ion_Endosome Lumen: symbol sa238; levels 0-1; CHEBI:29033
- Fe2+_ion_Cytosol: symbol sa240; levels 0-1; CHEBI:29033
- MCOLN1: symbol sa241; levels 0-1; fixed; UniProt Q9GZU1 MCOLN1
- e-_ion_Endosome Lumen: symbol sa242; levels 0-1; fixed; CHEBI:10545
- STEAP3: symbol sa243; levels 0-1; fixed; UniProt Q658P3 STEAP3
- NRF2_ubiquitinated: symbol sa249; levels 0-1

Logical rules
- Nrf2/Maf_complex: level 1 if sa43 = 1 and sa5 = 1; otherwise 0
   inputs: NRF2_phosphorylated_Nucleus (activates), MAF (activates)
   PMID 31827672, PMID 29717933
- ALB/BIL_complex: level 1 if sa32 = 1 and sa39 = 1; otherwise 0
   inputs: Bilirubin_simple_molecule (activates), ABCC1 (activates)
   https://identifiers.org/reactome:R-HSA-9661432.1 https://identifiers.org/reactome:R-HSA-9661405.1
- BACH1/Maf_complex: level 1 if sa5 = 1 and sa44 = 1; otherwise 0
   inputs: MAF (activates), BACH1 (activates)
   PMID 28082120
   https://www.sciencedirect.com/science/article/pii/S0002944016305326
- Ubiquitin Ligase Complex_complex_Cytosol (csa8): level 1 if sa189 = 0 or csa19 = 1 or sa6 = 1 and sa78 = 1 and sa126 = 0; otherwise 0
   inputs: CAND1 (inhibits), CUL3:RBX1_complex (activates), NRF2_empty (activates), KEAP1 (activates), Dimethly fumarate_drug (inhibits)
   PMID 20486766, PMID 31692987, PMID 15572695, PMID 20486766, PMID 31692987, PMID 16449638
- Ubiquitin Ligase Complex_complex_Cytosol (csa10): level 1 if csa8 = 1; otherwise 0
   inputs: Ubiquitin Ligase Complex_complex_Cytosol (csa8) (activates)
   PMID 20486766, PMID 31692987, PMID 15572695
   https://www.ncbi.nlm.nih.gov/pmc/articles/PMC2966484/figure/f5/
- Ferritin_complex: level 1 if sa144 = 1 or sa145 = 1; otherwise 0
   inputs: FTH1_rna (activates), FTL_rna (activates)
- SLC40A1:CP:Cu2+_complex: level 1 if sa140 = 1; otherwise 0
   inputs: SLC40A1_rna (activates)
- BLVRA:Zn2+_complex: level 1 if sa150 = 1; otherwise 0
   inputs: BLVRA_rna (activates)
- TFRC:holoTF_complex_Cytosol: level 1 if csa31 = 1 or sa138 = 1 and sa214 = 1; otherwise 0
   inputs: TFRC:TF_complex_Cytosol (activates), Fe3+_ion_default_compartment (activates), Transferrin (activates)
   https://identifiers.org/reactome:R-HSA-917987.1 https://identifiers.org/reactome:R-HSA-917839.1 https://identifiers.org/reactome:R-HSA-917888.2
- TFRC:holoTF_complex_Endosome Lumen: level 1 if csa27 = 1; otherwise 0
   inputs: TFRC:holoTF_complex_Cytosol (activates)
   https://identifiers.org/reactome:R-HSA-917807.2
- TFRC:TF_complex_Endosome Lumen: level 1 if csa29 = 1; otherwise 0
   inputs: TFRC:holoTF_complex_Endosome Lumen (activates)
   https://identifiers.org/reactome:R-HSA-917835.1
- TFRC:TF_complex_Cytosol: level 1 if csa30 = 1; otherwise 0
   inputs: TFRC:TF_complex_Endosome Lumen (activates)
   https://identifiers.org/reactome:R-HSA-917814.1
- Ubiquitin Ligase Complex_complex_Cytosol (csa32): level 1 if csa10 = 1; otherwise 0
   inputs: Ubiquitin Ligase Complex_complex_Cytosol (csa10) (activates)
- Heme_simple_molecule_Cytosol: level 1 if sa23 = 1 and sa30 = 1; otherwise 0
   inputs: Heme_simple_molecule_Mitochondrial Matrix (activates), FLVCR1-2 (activates)
   https://identifiers.org/reactome:R-HSA-9661408.1
- Biliverdin_simple_molecule: level 1 if sa21 = 1 and sa24 = 1 and sa25 = 1 and sa168 = 1; otherwise 0
   inputs: Heme_simple_molecule_Cytosol (activates), O2_simple_molecule_Cytosol (sa24) (activates), NADPH_simple_molecule_Cytosol (sa25) (activates), HMOX1_Cytosol (sa168) (activates)
   https://identifiers.org/reactome:R-HSA-189398.2
- Heme_simple_molecule_Mitochondrial Matrix: level 1 if sa54 = 1 and sa55 = 1 and sa53 = 1 and sa56 = 0; otherwise 0
   inputs: PRIN9_simple_molecule_Mitochondrial Matrix (activates), Fe2+_ion_Mitochondrial Matrix (activates), FECH (activates), Pb2+_ion (inhibits)
   https://identifiers.org/reactome:R-HSA-189465.2
- H2O_simple_molecule_Cytosol (sa26): level 1 if sa21 = 1 and sa24 = 1 and sa25 = 1 and sa168 = 1; otherwise 0
   inputs: Heme_simple_molecule_Cytosol (activates), O2_simple_molecule_Cytosol (sa24) (activates), NADPH_simple_molecule_Cytosol (sa25) (activates), HMOX1_Cytosol (sa168) (activates)
   https://identifiers.org/reactome:R-HSA-189398.2
- NADP+_simple_molecule_Cytosol (sa27): level 1 if sa21 = 1 and sa24 = 1 and sa25 = 1 and sa168 = 1; otherwise 0
   inputs: Heme_simple_molecule_Cytosol (activates), O2_simple_molecule_Cytosol (sa24) (activates), NADPH_simple_molecule_Cytosol (sa25) (activates), HMOX1_Cytosol (sa168) (activates)
   https://identifiers.org/reactome:R-HSA-189398.2
- Fe2+_ion_Cytosol (sa28): level 1 if sa21 = 1 and sa24 = 1 and sa25 = 1 and sa168 = 1 or sa162 = 1 and sa164 = 1 or sa240 = 1; otherwise 0
   inputs: Heme_simple_molecule_Cytosol (activates), O2_simple_molecule_Cytosol (sa24) (activates), NADPH_simple_molecule_Cytosol (sa25) (activates), HMOX1_Cytosol (sa168) (activates), Fe2+_ion_default_compartment (sa162) (activates), SLC11A2 (activates), Fe2+_ion_Cytosol (sa240) (activates)
   https://identifiers.org/reactome:R-HSA-189398.2 https://identifiers.org/reactome:R-HSA-435349.1
- HMOX1_Cytosol (sa29): level 1 if sa50 = 1; otherwise 0
   inputs: HMOX1_rna (activates)
- CO_simple_molecule: level 1 if sa21 = 1 and sa24 = 1 and sa25 = 1 and sa168 = 1; otherwise 0
   inputs: Heme_simple_molecule_Cytosol (activates), O2_simple_molecule_Cytosol (sa24) (activates), NADPH_simple_molecule_Cytosol (sa25) (activates), HMOX1_Cytosol (sa168) (activates)
   https://identifiers.org/reactome:R-HSA-189398.2
- Bilirubin_simple_molecule: level 1 if (sa36 = 1 or csa21 = 1) and sa22 = 1 and sa33 = 1; otherwise 0
   inputs: Biliverdin_simple_molecule (activates), NADPH_simple_molecule_Cytosol (sa33) (activates), BLVRB (activates), BLVRA:Zn2+_complex (activates)
   https://identifiers.org/reactome:R-HSA-189384.4
- NADP+_simple_molecule_Cytosol (sa34): level 1 if (sa36 = 1 or csa21 = 1) and sa22 = 1 and sa33 = 1; otherwise 0
   inputs: Biliverdin_simple_molecule (activates), NADPH_simple_molecule_Cytosol (sa33) (activates), BLVRB (activates), BLVRA:Zn2+_complex (activates)
   https://identifiers.org/reactome:R-HSA-189384.4
- BLVRB: level 1 if sa151 = 1; otherwise 0
   inputs: BLVRB_rna (activates)
- ABCC1: level 1 if sa171 = 1; otherwise 0
   inputs: Orf9c (activates)
- NRF2_phosphorylated_Nucleus: level 1 if sa3 = 1; otherwise 0
   inputs: NRF2_phosphorylated_Cytosol (activates)
   PMID 12198130
- BACH1: level 1 if sa48 = 0; otherwise 0
   inputs: miRNA-155_rna (inhibits)
   PMID 28082120, PMID 21982894
- HMOX1_rna: level 1 if csa2 = 1 and csa4 = 0; otherwise 0
   inputs: Nrf2/Maf_complex (activates), BACH1/Maf_complex (inhibits)
   PMID 10473555, PMID 31827672, PMID 30692038, PMID 29717933
- FECH: level 1 if sa147 = 1; otherwise 0
   inputs: FECH_rna (activates)
- PRIN9_simple_molecule_Mitochondrial Matrix: level 1 if sa117 = 1; otherwise 0
   inputs: PRIN9_simple_molecule_Mitochondrion (activates)
   https://identifiers.org/reactome:R-HSA-189457.2
- H+_ion_Mitochondrial Matrix (sa57): level 1 if sa54 = 1 and sa55 = 1 and sa53 = 1 and sa56 = 0; otherwise 0
   inputs: PRIN9_simple_molecule_Mitochondrial Matrix (activates), Fe2+_ion_Mitochondrial Matrix (activates), FECH (activates), Pb2+_ion (inhibits)
   https://identifiers.org/reactome:R-HSA-189465.2
- dALA_simple_molecule_Mitochondrial Matrix: level 1 if sa65 = 1 and sa68 = 1 and sa67 = 1 and csa5 = 1 and sa23 = 0 and sa20 = 0; otherwise 0
   inputs: SUCC-CoA_simple_molecule (activates), Gly_simple_molecule (activates), H+_ion_Mitochondrial Matrix (sa67) (activates), ALAS1:ALAS2_complex (activates), Heme_simple_molecule_Mitochondrial Matrix (inhibits), Panhematin_drug (inhibits)
   PMID 25446301
   https://identifiers.org/reactome:R-HSA-189442.3
- CO2_simple_molecule_Mitochondrial Matrix: level 1 if sa65 = 1 and sa68 = 1 and sa67 = 1 and csa5 = 1 and sa23 = 0 and sa20 = 0; otherwise 0
   inputs: SUCC-CoA_simple_molecule (activates), Gly_simple_molecule (activates), H+_ion_Mitochondrial Matrix (sa67) (activates), ALAS1:ALAS2_complex (activates), Heme_simple_molecule_Mitochondrial Matrix (inhibits), Panhematin_drug (inhibits)
   PMID 25446301
   https://identifiers.org/reactome:R-HSA-189442.3
- CoA-SH_simple_molecule: level 1 if sa65 = 1 and sa68 = 1 and sa67 = 1 and csa5 = 1 and sa23 = 0 and sa20 = 0; otherwise 0
   inputs: SUCC-CoA_simple_molecule (activates), Gly_simple_molecule (activates), H+_ion_Mitochondrial Matrix (sa67) (activates), ALAS1:ALAS2_complex (activates), Heme_simple_molecule_Mitochondrial Matrix (inhibits), Panhematin_drug (inhibits)
   PMID 25446301
   https://identifiers.org/reactome:R-HSA-189442.3
- dALA_simple_molecule_Cytosol: level 1 if sa69 = 1; otherwise 0
   inputs: dALA_simple_molecule_Mitochondrial Matrix (activates)
   https://identifiers.org/reactome:R-HSA-189456.2
- PBG_simple_molecule: level 1 if sa72 = 1 and csa14 = 1; otherwise 0
   inputs: dALA_simple_molecule_Cytosol (activates), ALAD:Zn2+_complex (activates)
   https://identifiers.org/reactome:R-HSA-189439.2
- H2O_simple_molecule_Cytosol (sa103): level 1 if sa72 = 1 and csa14 = 1; otherwise 0
   inputs: dALA_simple_molecule_Cytosol (activates), ALAD:Zn2+_complex (activates)
   https://identifiers.org/reactome:R-HSA-189439.2
- H+_ion_Cytosol (sa104): level 1 if sa72 = 1 and csa14 = 1; otherwise 0
   inputs: dALA_simple_molecule_Cytosol (activates), ALAD:Zn2+_complex (activates)
   https://identifiers.org/reactome:R-HSA-189439.2
- HMBL_simple_molecule: level 1 if sa101 = 1 and sa106 = 1 and csa15 = 1; otherwise 0
   inputs: PBG_simple_molecule (activates), H2O_simple_molecule_Cytosol (sa106) (activates), HMBS:DIPY_complex (activates)
   https://identifiers.org/reactome:R-HSA-189406.2
- NH4+_ion: level 1 if sa101 = 1 and sa106 = 1 and csa15 = 1; otherwise 0
   inputs: PBG_simple_molecule (activates), H2O_simple_molecule_Cytosol (sa106) (activates), HMBS:DIPY_complex (activates)
   https://identifiers.org/reactome:R-HSA-189406.2
- URO3_simple_molecule: level 1 if sa105 = 1 and sa112 = 1; otherwise 0
   inputs: HMBL_simple_molecule (activates), UROS (activates)
   https://identifiers.org/reactome:R-HSA-189488.1
- COPRO3_simple_molecule_Cytosol: level 1 if sa111 = 1 and sa114 = 1; otherwise 0
   inputs: URO3_simple_molecule (activates), UROD (activates)
   https://identifiers.org/reactome:R-HSA-189425.1
- COPRO3_simple_molecule_Mitochondrion: level 1 if sa113 = 1; otherwise 0
   inputs: COPRO3_simple_molecule_Cytosol (activates)
   https://identifiers.org/reactome:R-HSA-189467.2
- PPGEN9_simple_molecule: level 1 if sa115 = 1 and sa121 = 1 and sa118 = 1; otherwise 0
   inputs: COPRO3_simple_molecule_Mitochondrion (activates), O2_simple_molecule_Mitochondrion (sa121) (activates), CPOX (activates)
   https://identifiers.org/reactome:R-HSA-189421.1
- PRIN9_simple_molecule_Mitochondrion: level 1 if sa116 = 1 and sa124 = 1 and csa17 = 1; otherwise 0
   inputs: PPGEN9_simple_molecule (activates), O2_simple_molecule_Mitochondrion (sa124) (activates), PPO:FAD_complex (activates)
   https://identifiers.org/reactome:R-HSA-189423.1
- CO2_simple_molecule_Mitochondrion: level 1 if sa115 = 1 and sa121 = 1 and sa118 = 1; otherwise 0
   inputs: COPRO3_simple_molecule_Mitochondrion (activates), O2_simple_molecule_Mitochondrion (sa121) (activates), CPOX (activates)
   https://identifiers.org/reactome:R-HSA-189421.1
- H2O2_simple_molecule_Mitochondrion (sa123): level 1 if sa115 = 1 and sa121 = 1 and sa118 = 1; otherwise 0
   inputs: COPRO3_simple_molecule_Mitochondrion (activates), O2_simple_molecule_Mitochondrion (sa121) (activates), CPOX (activates)
   https://identifiers.org/reactome:R-HSA-189421.1
- H2O2_simple_molecule_Mitochondrion (sa125): level 1 if sa116 = 1 and sa124 = 1 and csa17 = 1; otherwise 0
   inputs: PPGEN9_simple_molecule (activates), O2_simple_molecule_Mitochondrion (sa124) (activates), PPO:FAD_complex (activates)
   https://identifiers.org/reactome:R-HSA-189423.1
- Ferroptosis_phenotype: level 1 if sa130 = 1; otherwise 0
   inputs: Lipid Peroxide_simple_molecule (activates)
   PMID 26794443, PMID 30692038
- Lipid Peroxide_simple_molecule: level 1 if sa128 = 1 and sa165 = 1; otherwise 0
   inputs: Poly-unsaturated fatty acid_simple_molecule (activates), Reactive Oxygen Species_simple_molecule (activates)
   PMID 26794443, PMID 30692038
- Fe2+_ion_default_compartment (sa135): level 1 if sa28 = 1 and csa12 = 1 or sa28 = 1 and csa22 = 1; otherwise 0
   inputs: Fe2+_ion_Cytosol (sa28) (activates), SLC40A1:CP:Cu2+_complex (activates), SLC40A1:HEPH:Cu2+_complex (activates)
   https://identifiers.org/reactome:R-HSA-904830.1 https://identifiers.org/reactome:R-HSA-442368.2
- Fe3+_ion_default_compartment: level 1 if sa135 = 1 and sa156 = 1 and sa157 = 1 and csa12 = 1 or sa135 = 1 and sa212 = 1 and sa213 = 1 and csa22 = 1; otherwise 0
   inputs: Fe2+_ion_default_compartment (sa135) (activates), O2_simple_molecule_default_compartment (sa156) (activates), H+_ion_default_compartment (sa157) (activates), SLC40A1:CP:Cu2+_complex (activates), H+_ion_default_compartment (sa212) (activates), O2_simple_molecule_default_compartment (sa213) (activates), SLC40A1:HEPH:Cu2+_complex (activates)
   https://identifiers.org/reactome:R-HSA-917891.2 https://identifiers.org/reactome:R-HSA-917933.2
- SLC40A1_rna: level 1 if sa43 = 1; otherwise 0
   inputs: NRF2_phosphorylated_Nucleus (activates)
   PMID 30692038
   PMID: 21303654 PMID: 30692038
- FTH1_rna: level 1 if sa43 = 1; otherwise 0
   inputs: NRF2_phosphorylated_Nucleus (activates)
   PMID 30692038
- FTL_rna: level 1 if sa43 = 1; otherwise 0
   inputs: NRF2_phosphorylated_Nucleus (activates)
   PMID 30692038
- FECH_rna: level 1 if sa43 = 1; otherwise 0
   inputs: NRF2_phosphorylated_Nucleus (activates)
   PMID 30692038, PMID 23766848
- BLVRA_rna: level 1 if sa43 = 1; otherwise 0
   inputs: NRF2_phosphorylated_Nucleus (activates)
   PMID 30692038
- BLVRB_rna: level 1 if sa43 = 1; otherwise 0
   inputs: NRF2_phosphorylated_Nucleus (activates)
   PMID 30692038
- Fe(3+)O(OH)_simple_molecule: level 1 if sa28 = 1 and sa136 = 1 and sa137 = 1 and csa11 = 1; otherwise 0
   inputs: Fe2+_ion_Cytosol (sa28) (activates), O2_simple_molecule_Cytosol (sa136) (activates), H+_ion_Cytosol (sa137) (activates), Ferritin_complex (activates)
   https://identifiers.org/reactome:R-HSA-1562626.1
- H2O_simple_molecule_default_compartment (sa158): level 1 if sa135 = 1 and sa156 = 1 and sa157 = 1 and csa12 = 1; otherwise 0
   inputs: Fe2+_ion_default_compartment (sa135) (activates), O2_simple_molecule_default_compartment (sa156) (activates), H+_ion_default_compartment (sa157) (activates), SLC40A1:CP:Cu2+_complex (activates)
   https://identifiers.org/reactome:R-HSA-917891.2
- Fe2+_ion_default_compartment (sa162): level 1 if sa138 = 1 and sa195 = 1 and csa13 = 1; otherwise 0
   inputs: Fe3+_ion_default_compartment (activates), e-_ion_default_compartment (activates), CYBRD1:Heme_complex (activates)
   https://identifiers.org/reactome:R-HSA-917805.3
- Reactive Oxygen Species_simple_molecule: level 1 if sa28 = 1; otherwise 0
   inputs: Fe2+_ion_Cytosol (sa28) (activates)
   PMID 26794443, PMID 30692038
- Lipid alcohol_simple_molecule: level 1 if sa130 = 1 and sa167 = 1; otherwise 0
   inputs: Lipid Peroxide_simple_molecule (activates), GPX4 (activates)
   PMID 26794443, PMID 30692038
- HMOX1_Cytosol (sa168): level 1 if sa29 = 1 and sa169 = 1; otherwise 0
   inputs: HMOX1_Cytosol (sa29) (activates), Orf3a (activates)
   Could not find this site in identifiers.org. This interaction is described in the Gordon et.al. preprint. https://www.biorxiv.org/content/10.1101/2020.03.22.002386v3
- NRF2_phosphorylated_Cytosol: level 1 if sa6 = 1 and sa190 = 1; otherwise 0
   inputs: NRF2_empty (activates), PKC (activates)
   PMID 31692987, PMID 12198130
- Heme_simple_molecule_default_compartment: level 1 if sa21 = 1 and sa196 = 1 or sa21 = 1 and sa206 = 1 and sa203 = 1 and sa198 = 1; otherwise 0
   inputs: Heme_simple_molecule_Cytosol (activates), FLVCR1-1 (activates), H2O_simple_molecule_Cytosol (sa206) (activates), ATP_simple_molecule (activates), ABCG2 (activates)
   https://identifiers.org/reactome:R-HSA-917892.2 https://identifiers.org/reactome:R-HSA-917979.2
- ADP_simple_molecule: level 1 if sa21 = 1 and sa206 = 1 and sa203 = 1 and sa198 = 1; otherwise 0
   inputs: Heme_simple_molecule_Cytosol (activates), H2O_simple_molecule_Cytosol (sa206) (activates), ATP_simple_molecule (activates), ABCG2 (activates)
   https://identifiers.org/reactome:R-HSA-917979.2
- Pi_simple_molecule: level 1 if sa21 = 1 and sa206 = 1 and sa203 = 1 and sa198 = 1; otherwise 0
   inputs: Heme_simple_molecule_Cytosol (activates), H2O_simple_molecule_Cytosol (sa206) (activates), ATP_simple_molecule (activates), ABCG2 (activates)
   https://identifiers.org/reactome:R-HSA-917979.2
- H2O_simple_molecule_default_compartment (sa211): level 1 if sa135 = 1 and sa212 = 1 and sa213 = 1 and csa22 = 1; otherwise 0
   inputs: Fe2+_ion_default_compartment (sa135) (activates), H+_ion_default_compartment (sa212) (activates), O2_simple_molecule_default_compartment (sa213) (activates), SLC40A1:HEPH:Cu2+_complex (activates)
   https://identifiers.org/reactome:R-HSA-917933.2
- Transferrin: level 1 if csa31 = 1; otherwise 0
   inputs: TFRC:TF_complex_Cytosol (activates)
   https://identifiers.org/reactome:R-HSA-917839.1
- Fe3+_ion_Endosome Lumen: level 1 if csa29 = 1; otherwise 0
   inputs: TFRC:holoTF_complex_Endosome Lumen (activates)
   https://identifiers.org/reactome:R-HSA-917835.1
- Fe2+_ion_Endosome Lumen: level 1 if sa229 = 1 and sa242 = 1 and sa243 = 1; otherwise 0
   inputs: Fe3+_ion_Endosome Lumen (activates), e-_ion_Endosome Lumen (activates), STEAP3 (activates)
   https://identifiers.org/reactome:R-HSA-917811.1
- Fe2+_ion_Cytosol (sa240): level 1 if sa238 = 1 and sa241 = 1; otherwise 0
   inputs: Fe2+_ion_Endosome Lumen (activates), MCOLN1 (activates)
   https://identifiers.org/reactome:R-HSA-917936.1
- NRF2_ubiquitinated: level 1 if csa10 = 1; otherwise 0
   inputs: Ubiquitin Ligase Complex_complex_Cytosol (csa10) (activates)